Cyclophosphamide <=> Dechloroethylcyclophosphamide + Chloroacetaldehyde
KEGG reaction R08276

## Equation
Cyclophosphamide <=> Dechloroethylcyclophosphamide + Chloroacetaldehyde

## Compounds
* Chloroacetaldehyde (C06754, C2H3ClO)
* Cyclophosphamide (C07888, C7H15Cl2N2O2P)
* Dechloroethylcyclophosphamide (C16550, C5H12ClN2O2P)

## Substrate-product pairs
* Chloroacetaldehyde / Cyclophosphamide (RC02226)
* Cyclophosphamide / Dechloroethylcyclophosphamide (RC02246)

## Pathways
* Drug metabolism - cytochrome P450 (map00982)

## Enzymes
* (EC 1.14.14.-)

## Orthologs
* cytochrome P450 family 3 subfamily A4 (CYP3A4, K17689): human CYP3A4

## Comment
* CYP3A4
* incomplete reaction
